Glycolysis in Thermosipho melanesiensis (strain DSM 12029 / CIP 104789 / BI429)

Class: Carbohydrate degradation

Sub-pathway: pyruvate from D-glyceraldehyde 3-phosphate
Step 2 of 5: Phosphoglycerate kinase, gene pgk (Tmel_1265), UniProt A6LMG3, EC 2.7.2.3
  (2R)-3-phosphoglycerate + ATP = (2R)-3-phospho-glyceroyl phosphate + ADP [RHEA:14801]
  Location: Cytoplasm
  Evidence for the pathway: by sequence model
Step 3 of 5: Probable 2,3-bisphosphoglycerate-independent phosphoglycerate mutase, gene apgM (Tmel_1409), UniProt A6LMV5, EC 5.4.2.12
  (2R)-2-phosphoglycerate = (2R)-3-phosphoglycerate [RHEA:15901]
  Function: Catalyzes the interconversion of 2-phosphoglycerate and 3-phosphoglycerate.
  Evidence for the pathway: by sequence model
Step 4 of 5: Enolase, gene eno (Tmel_0174), UniProt A6LJF0, EC 4.2.1.11
  (2R)-2-phosphoglycerate = phosphoenolpyruvate + H2O [RHEA:10164]
  Cofactors: Mg(2+)
  Location: Cytoplasm. Secreted. Cell surface
  Function: Catalyzes the reversible conversion of 2-phosphoglycerate (2-PG) into phosphoenolpyruvate (PEP). It is essential for the degradation of carbohydrates via glycolysis.
  Evidence for the pathway: by sequence model
